znf148 (ZFIN:ZDB-GENE-030131-8769)
Organism: Danio rerio
Type: Gene Ontology causal activity model

Annotated activities:
- znf148 acts causally upstream of or within hemopoiesis [mutant phenotype: PMID 16914492]